JKAMP
Organism: Homo sapiens
Identifier: Q9P055
Protein name: JNK1/MAPK8-associated membrane protein

Regulation collected from pathway and interaction resources:
- RNF5 (E3 ubiquitin-protein ligase RNF5) inhibits JKAMP [InnateDB, SIGNOR; PMID 19269966]
- AR (Androgen receptor) regulates transcription of JKAMP [HTRIdb; PMID 20610535]

Intercellular roles and location: intracellular, transmembrane